Pathway: D-glycero-D-manno-heptose 7-phosphate biosynthesis
Organism: Actinobacillus pleuropneumoniae serotype 7 (strain AP76)

Class: Carbohydrate biosynthesis

Sub-pathway: D-glycero-alpha-D-manno-heptose 7-phosphate and D-glycero-beta-D-manno-heptose 7-phosphate from sedoheptulose 7-phosphate
Step 1 of 1: Phosphoheptose isomerase, gene gmhA (APP7_0858), UniProt B3H1D8, EC 5.3.1.28
  2 D-sedoheptulose 7-phosphate = D-glycero-alpha-D-manno-heptose 7-phosphate + D-glycero-beta-D-manno-heptose 7-phosphate [RHEA:27489]
  Cofactors: Zn(2+)
  Location: Cytoplasm
  Function: Catalyzes the isomerization of sedoheptulose 7-phosphate in D-glycero-D-manno-heptose 7-phosphate.
  Evidence for the pathway: by sequence model
